Text mining of the figure suggests these Homo sapiens genes: PGA4, PGA3, GCA

Caption: Steroidal glycoalkaloids biosynthetic pathway in potato (Solanum tuberosum) and tomato (Solanum lycopersicum). Common steps between potato and tomato are highlighted in green. Steps unique to tomato or potato are indicated by red or yellow shading, respectively. The reaction step characterized in this work by reductase for potato glycoalkaloids biosynthesis enzymes, is shown with a red arrow. 16DOX, 22,26‐hydroxycholesterol 16α‐hydroxylase; 3βHSD1, 3β‐hydroxysteroid dehydrogenases 1; UGT, uridine diphosphate‐dependent glycosyltransferases; Xyl, xylose; Gal, galactose; GAME, glycoalkaloids metabolism; Glc, glucose; GlcA, glucuronic acid; PGA, potato glycoalkaloids biosynthesis; Rha, rhamnose; S5αR2, steroid 5α‐reductase 2
Paper: Two reductases complete steroidal glycoalkaloids biosynthesis in potato. Ryota Akiyama, et al. New Phytol. 2025 Jan 17;245(6). PMC11840414, F1
Pathway figure: Steroidal glycoalkaloids biosynthetic pathway in potato (Solanum tuberosum) and tomato (Solanum lycopersicum)
